Sqle, squalene epoxidase (Mus musculus)
=======================================

Lipid-related gene in the LIPID MAPS Proteome Database (LMP000513). Gene ID 20775. UniProt P52019.

Synonyms: AI323792
Alternate names: squalene monooxygenase; SE
Map Location: 15 D1 15
EC Number: 1.14.13.132
Catalytic Activity: Squalene + NADPH + O(2) = (3S)-2,3-epoxy-2,3- dihydrosqualene + NADP(+) + H(2)O.
Cofactor: Name=FAD; Xref=ChEBI:CHEBI:57692;
Function: Catalyzes the first oxygenation step in sterol biosynthesis and is suggested to be one of the rate-limiting enzymes in this pathway.
Pathway: Terpene metabolism; lanosterol biosynthesis; lanosterol from farnesyl diphosphate: step 2/3.
Similarity: Belongs to the squalene monooxygenase family. {ECO:0000305}.
Subcellular Location: Microsome membrane; Multi-pass membrane protein. Endoplasmic reticulum membrane; Multi-pass membrane protein.
Subunit: May form a complex with squalene synthase.
KEGG pathways: Steroid biosynthesis
Reactome pathways: Activation of gene expression by SREBF (SREBP); Cholesterol biosynthesis
GO function: flavin adenine dinucleotide binding (IEA); squalene monooxygenase activity (IEA)
GO process: cellular aromatic compound metabolic process (IEA); cholesterol metabolic process (IEA); response to organic substance (IEA)
GO component: endoplasmic reticulum (IEA); integral component of membrane (IEA)
Domains: Aromatic-ring hydroxylase-like; Squalene_epoxidase